EC 3.4.21.1: chymotrypsin (BRENDA) (part 11 of 11)
Reaction: Preferential cleavage: Tyr-/-, Trp-/-, Phe-/-, Leu-/-

Names used (continued):
- alpha-chymotrypsin; further papers [Rodriguez-Martinez 2008, Pham 2008, Rodriguez-Martinez 2009, Solanki 2008, Demaneche 2009, Ju 2009, Venkatesu 2009, Banerjee 2008b, Lesner 2009, Bruni 2009, Dutta 2009, Cai 2009, Abbasi 2009, Bayindir 2010, Lopes 2009b, Lam 2010, Marasini 2017, Schuabb 2016, Yoshimoto 2016, Asgharzadeh 2019, Catto 2018, Farhadian 2017, Patra 2017, Mazur-Marzec 2018]
- alpha-chymotrypsin (part of the chymotrypsin-BTCI-trypsin ternary complex); Bos taurus [Esteves 2007]
- alpha-chymotrypsin (type I-S); Bos taurus [Yang 2008]
- alpha-CT; Bos taurus, Escherichia coli [Celej 2004, Hengge 2004, Abuin 2005, Abuin 2007, Spreti 2008, Rodriguez-Martinez 2008, Rodriguez-Martinez 2009, Dutta 2009, Yoshimoto 2016, Catto 2018]
- bovine alpha-chymotrypsin; Bos taurus [Czapinska 2004]
- caldecrin; Homo sapiens [Nemoda 2006]
- cationic chymotrypsin; Camelus dromedarius [Al-Ajlan 2000]
- cellulomonadin; Cellulomonas bogoriensis [Shaw 2007]
- CHT; Bos taurus, synthetic construct [You 2006, Banerjee 2008a, Banerjee 2008b, Cai 2009, Patra 2017]
- Chtp; Bos taurus [Czapinska 2004]
- Chtr1; Struthio camelus [Zelazko 2008]
- Chtr2; Struthio camelus [Zelazko 2008]
- Chtr3; Struthio camelus [Zelazko 2008]
- Chtr4; Struthio camelus [Zelazko 2008]
- ChTRP; Bos taurus [Tubio 2007]
- CHY1; Metarhizium anisopliae, Musca domestica [Screen 2000, Tamaki 2012]
- CHY20; Penaeus californiensis [Navarrete-del-Toro 2015]
- chymotrypsin; Bos taurus, Tenebrio molitor, Diatraea saccharalis, Periplaneta americana, Spodoptera frugiperda, Struthio camelus, Homo sapiens, Canis lupus familiaris, synthetic construct [Lopes 2009a, Adriano 2008, Legowska 2009, Zelazko 2008, Telang 2009, Linington 2008, Ye 2009, Cheung 2009, Lesner 2009, Deppe 2010, Yang 2008, Fricker 2008, Nakamura 2009, Dutta 2009, Roy 2009, Cai 2009, Castillo-Yanez 2009, Yang 2009, Pietrusewicz 2009, Gesner-Apter 2009, Bayindir 2010, Raju 2009, Lopes 2009b, Lam 2010]
- chymotrypsin A (anionic chymotrypsin); Carassius auratus [Yang 2009]
- chymotrypsin B; Rattus norvegicus [Miao 2008]
- chymotrypsin B (cationic chymotrypsin); Carassius auratus [Yang 2009]
- chymotrypsin C; Homo sapiens [Nemoda 2006]
- chymotrypsin C1; Solenopsis invicta [Botos 2000]
- chymotrypsin I; Sardinops caeruleus [Castillo-Yanez 2009]
- chymotrypsin II; Sardinops caeruleus [Castillo-Yanez 2009]
- chymotrypsin isoform Kh1; Silurus glanis [Ulitina 2005]
- chymotrypsin isoform Kh2; Silurus glanis [Ulitina 2005]
- chymotrypsin isoform Kh3; Silurus glanis [Ulitina 2005]
- chymotrypsin-B; Rattus norvegicus [Jelinek 2008]
- CTRA; Mus musculus [von Deimling 1991]
- Ctrb; Rattus norvegicus [Miao 2008]
- LBCP; Rattus norvegicus [Miao 2008]
- lysosomal Bid cleavage protease; Rattus norvegicus [Miao 2008]
- PEG-alpha-chymotrypsin; Homo sapiens [Castillo 2006]
- PEG-modified alpha-chymotrypsin; Homo sapiens [Castillo 2006]
- serine protease; Homo sapiens [Fricker 2008]

Organism:
- chicken; Gallus gallus [Ryan 1965a]

Specific activity (µmol/min/mg):
- additional information; Canis lupus familiaris [Williams 1983]

References:
[Ryan 1965a] Ryan, C.A Chicken chymotrypsin and turkey trypsin. Part I: Purification (1965), Arch. Biochem. Biophys., 110, 169-174.
[Williams 1983] Williams, D.A.; Batt, R.M.; Beynon, R.J. A simple procedure for purification of the zymogens and active forms of canine anionic trypsin, cationic trypsin and chymotrypsin (1983), Biochem. Soc. Trans., 11, 351.
[von Deimling 1991] von Deimling, O.H.; Gr๖ning, J.; Gaa, A. Genetic and biochemical characterization of a new chymotrypsin isozyme of the house mouse, CTRA-1 (1991), Biochem. Genet., 29, 545-557.
[Screen 2000] Screen, S.E.; St.Leger, R.J. Cloning, expression, and substrate specificity of a fungal chymotrypsin. Evidence for lateral gene transfer from an actinomycete bacterium (2000), J. Biol. Chem., 275, 6689-6694.
[Botos 2000] Botos, I.; Meyer, E.; Nguyen, M.; Swanson, S.M.; Koomen, J.M.; Russell, D.H.; Meyer, E.F. The structure of an insect chymotrypsin (2000), J. Mol. Biol., 298, 895-901.
[Al-Ajlan 2000] Al-Ajlan, A.; Bailey, G.S. Purification and characterization of cationic chymotrypsin from the pancreas of the Arabian camel (Camelus dromedarius) (2000), Mol. Cell. Biochem., 203, 73-78.
[Ulitina 2005] Ulitina, N.N.; Khablyuk, V.V.; Proskuryakov, M.T. Purification and properties of serine proteinases from European catfish Silurus glanis L. pancreas (2005), Appl. Biochem. Microbiol., 41, 139-144.
[Celej 2004] Celej, M.S.; Dandrea, M.G.; Campana, P.T.; Fidelio, G.D.; Bianconi, M.L. Superactivity and conformational changes on alpha-chymotrypsin upon interfacial binding to cationic micelles (2004), Biochem. J., 378, 1059-1066.
[Hengge 2004] Hengge, A.C.; Stein, R.L. Role of protein conformational mobility in enzyme catalysis: acylation of alpha-chymotrypsin by specific peptide substrates (2004), Biochemistry, 43, 742-747.
[Castillo 2006] Castillo, B.; Mendez, J.; Al-Azzam, W.; Barletta, G.; Griebenow, K. On the relationship between the activity and structure of PEG-alpha-chymotrypsin conjugates in organic solvents (2006), Biotechnol. Bioeng., 94, 565-574.
[Nemoda 2006] Nemoda, Z.; Sahin-Toth, M. Chymotrypsin C (caldecrin) stimulates autoactivation of human cationic trypsinogen (2006), J. Biol. Chem., 281, 11879-11886.
[Abuin 2005] Abuin, E.; Lissi, E.; Duarte, R. Kinetics of N-glutaryl-L-phenylalanine p-nitroanilide hydrolysis catalyzed by alpha-chymotrypsin in aqueous solutions of dodecyltrimethylammonium bromide (2005), J. Colloid Interface Sci., 283, 539-543.
[Czapinska 2004] Czapinska, H.; Helland, R.; Smalas, A.O.; Otlewski, J. Crystal structures of five bovine chymotrypsin complexes with P1 BPTI variants (2004), J. Mol. Biol., 344, 1005-1020.
[Esteves 2007] Esteves, G.F.; Teles, R.C.; Cavalcante, N.S.; Neves, D.; Ventura, M.M.; Barbosa, J.A.; de Freitas, S.M. Crystallization, data collection and processing of the chymotrypsin-BTCI-trypsin ternary complex (2007), Acta Crystallogr. Sect. F, 63, 1087-1090.
[Shaw 2007] Shaw, A.; Saldajeno, M.L.; Kolkman, M.A.; Jones, B.E.; Bott, R. Structure determination and analysis of a bacterial chymotrypsin from Cellulomonas bogoriensis (2007), Acta Crystallogr. Sect. F, F63, 266-269.
[You 2006] You, C.; Arvizo, R.R.; Rotello, V.M. Regulation of alpha-chymotrypsin activity on the surface of substrate-functionalized gold nanoparticles (2006), Chem. Commun. (Camb. ), 2006, 2905-2907.
[Miao 2008] Miao, Q.; Sun, Y.; Wei, T.; Zhao, X.; Zhao, K.; Yan, L.; Zhang, X.; Shu, H.; Yang, F. Chymotrypsin B cached in rat liver lysosomes and involved in apoptotic regulation through a mitochondrial pathway (2008), J. Biol. Chem., 283, 8218-8228.
[Tubio 2007] Tubio, G.; Nerli, B.; Pico, G. Partitioning features of bovine trypsin and alpha-chymotrypsin in polyethyleneglycol-sodium citrate aqueous two-phase systems (2007), J. Chromatogr. B, 852, 244-249.
[Abuin 2007] Abuin, E.; Lissi, E.; Calderon, C. Kinetics of N-glutaryl-L-phenylalanine p-nitroanilide hydrolysis catalyzed by alpha-chymotrypsin in aqueous solutions of alkyltrimethylammonium bromides (2007), J. Colloid Interface Sci., 308, 573-576.
[Spreti 2008] Spreti, N.; Mancini, M.V.; Germani, R.; Di Profio, P.; Savelli, G. Substrate effect on alpha-chymotrypsin activity in aqueous solutions of "big-head" ammonium salts (2008), J. Mol. Catal. B, 50, 1-6.
[Banerjee 2008a] Banerjee, D.; Srivastava, S.K.; Pal, S.K. Spectroscopic studies on ligand-enzyme interactions: complexation of alpha-chymotrypsin with 4,6-diamidino-2-phenylindole (DAPI) (2008), J. Phys. Chem. B, 112, 1828-1833.
[Jelinek 2008] Jelinek, B.; Katona, G.; Fodor, K.; Venekei, I.; Graf, L. The crystal structure of a trypsin-like mutant chymotrypsin: the role of position 226 in the activity and specificity of S189D chymotrypsin (2008), Protein J., 27, 79-87.
[Lopes 2009a] Lopes, A.R.; Sato, P.M.; Terra, W.R. Insect chymotrypsins: chloromethyl ketone inactivation and substrate specificity relative to possible coevolutional adaptation of insects and plants (2009), Arch. Insect Biochem. Physiol., 70, 188-203.
[Adriano 2008] Adriano, W.S.; Mendonca, D.B.; Rodrigues, D.S.; Mammarella, E.J.; Giordano, R.L. Improving the properties of chitosan as support for the covalent multipoint immobilization of chymotrypsin (2008), Biomacromolecules, 9, 2170-2179.
[Legowska 2009] Legowska, A.; Debowski, D.; Lesner, A.; Wysocka, M.; Rolka, K. Introduction of non-natural amino acid residues into the substrate-specific P(1) position of trypsin inhibitor SFTI-1 yields potent chymotrypsin and cathepsin G inhibitors (2009), Bioorg. Med. Chem., 17, 3302-3307.
[Rodriguez-Martinez 2008] Rodriguez-Martinez, J.A.; Sola, R.J.; Castillo, B.; Cintron-Colon, H.R.; Rivera-Rivera, I.; Barletta, G.; Griebenow, K. Stabilization of alpha-chymotrypsin upon PEGylation correlates with reduced structural dynamics (2008), Biotechnol. Bioeng., 101, 1142-1149.
[Pham 2008] Pham, V.T.; Ewing, E.; Kaplan, H.; Choma, C.; Hefford, M.A. Glycation improves the thermostability of trypsin and chymotrypsin (2008), Biotechnol. Bioeng., 101, 452-459.
[Rodriguez-Martinez 2009] Rodriguez-Martinez, J.A.; Rivera-Rivera, I.; Sola, R.J.; Griebenow, K. Enzymatic activity and thermal stability of PEG-alpha-chymotrypsin conjugates (2009), Biotechnol. Lett., 31, 883-887.
[Solanki 2008] Solanki, K.; Gupta, M.N. Optimising biocatalyst design for obtaining high transesterification activity by alpha-chymotrypsin in non-aqueous media (2008), Chem. Cent. J., 2, 2.
[Demaneche 2009] Demaneche, S.; Chapel, J.P.; Monrozier, L.J.; Quiquampoix, H. Dissimilar pH-dependent adsorption features of bovine serum albumin and alpha-chymotrypsin on mica probed by AFM (2009), Colloids Surf. B Biointerfaces, 70, 226-231.
[Zelazko 2008] Zelazko, M.; Chrzanowska, J.; Polanowski, A. Pancreatic proteolytic enzymes of ostrich purified on immobilized protein inhibitors. Characterization of a new form of chymotrypsin (Chtr1) (2008), Comp. Biochem. Physiol. B, 151, 102-109.
[Telang 2009] Telang, M.A.; Giri, A.P.; Pyati, P.S.; Gupta, V.S.; Tegeder, M.; Franceschi, V.R. Winged bean chymotrypsin inhibitors retard growth of Helicoverpa armigera (2009), Gene, 431, 80-85.
[Ju 2009] Ju, H.Y.; Too, J.R.; Chang, C.; Shieh, C.J. Optimal alpha-chymotrypsin-catalyzed synthesis of N-Ac-Phe-Gly-NH(2) (2009), J. Agric. Food Chem., 57, 403-408.
[Linington 2008] Linington, R.G.; Edwards, D.J.; Shuman, C.F.; McPhail, K.L.; Matainaho, T.; Gerwick, W.H. Symplocamide A, a potent cytotoxin and chymotrypsin inhibitor from the marine Cyanobacterium Symploca sp (2008), J. Nat. Prod., 71, 22-27.
[Venkatesu 2009] Venkatesu, P.; Lee, M.J.; Lin, H.M. Osmolyte Counteracts Urea-Induced Denaturation of alpha-Chymotrypsin (2009), J. Phys. Chem. B, 113, 5327-5338.
[Banerjee 2008b] Banerjee, D.; Pal, S.K. Conformational dynamics at the active site of alpha-chymotrypsin and enzymatic activity (2008), Langmuir, 24, 8163-8168.
[Ye 2009] Ye, X.; Bun Ng, T. A trypsin-chymotrypsin inhibitor with antiproliferative activity from small glossy black soybeans (2009), Planta Med., 75, 550-556.
[Cheung 2009] Cheung, A.H.; Wong, J.H.; Ng, T.B. Trypsin-chymotrypsin inhibitors from Vigna mungo seeds (2009), Protein Pept. Lett., 16, 277-284.
[Lesner 2009] Lesner, A.; Wysocka, M.; Solek, M.; Legowska, A.; Rolka, K. Low-molecular-weight aldehyde inhibitors of cathepsin g (2009), Protein Pept. Lett., 16, 408-410.
[Deppe 2010] Deppe, M.; Risopatron, J.; Sanchez, R. Trypsin and chymotrypsin are involved in the progesterone-induced acrosome reaction in canine spermatozoa (2010), Reprod. Domest. Anim., 45, 453-457.
[Yang 2008] Yang, Q.; Sun, L.; Zhang, D.; Qian, J.; Sun, Y.; Ma, L.; Sun, J.; Hu, X.; Tan, W.; Wang, W.; Zhu, C. Partial characterization of deltamethrin metabolism catalyzed by chymotrypsin (2008), Toxicol. In Vitro, 22, 1528-1533.
[Fricker 2008] Fricker, S.P.; Mosi, R.M.; Cameron, B.R.; Baird, I.; Zhu, Y.; Anastassov, V.; Cox, J.; Doyle, P.S.; Hansell, E.; Lau, G.; Langille, J.; Olsen, M.; Qin, L.; Skerlj, R.; Wong, R.S.; Santucci, Z.; McKerrow, J.H. Metal compounds for the treatment of parasitic diseases (2008), J. Inorg. Biochem., 102, 1839-1845.
[Bruni 2009] Bruni, N.; Di Maro, A.; Costantini, S.; Chambery, A.; Facchiano, A.M.; Ficca, A.G.; Parente, A.; Poerio, E. Redesigning the reactive site loop of the wheat subtilisin/chymotrypsin inhibitor (WSCI) by site-directed mutagenesis. A protein-protein interaction study by affinity chromatography and molecular modeling (2009), Biochimie, 91, 1112-1122.
[Nakamura 2009] Nakamura, H.; Watanabe, M.; Ban, H.S.; Nabeyama, W.; Asai, A. Synthesis and biological evaluation of boron peptide analogues of Belactosin C as proteasome inhibitors (2009), Bioorg. Med. Chem. Lett., 19, 3220-3224.
[Dutta 2009] Dutta, S.; Basak, A.; Dasgupta, S. Design and synthesis of enediyne-peptide conjugates and their inhibiting activity against chymotrypsin (2009), Bioorg. Med. Chem., 17, 3900-3908.
[Roy 2009] Roy, S.; Dutta, S.K. Genomic and cDNA cloning, expression, purification, and characterization of chymotrypsin-trypsin inhibitor from winged bean seeds (2009), Biosci. Biotechnol. Biochem., 73, 2671-2676.
[Cai 2009] Cai, J.; Rosenzweig, B.; Hamilton, A. Inhibition of chymotrypsin by a self-assembled DNA quadruplex functionalized with cyclic peptide binding fragments (2009), Chemistry, 15, 328-332.
[Castillo-Yanez 2009] Castillo-Yanez, F.; Pacheco-Aguilar, R.; Lugo-Sanchez, M.; Garcia-Sanchez, G.; Quintero-Reyes, I. Biochemical characterization of an isoform of chymotrypsin from the viscera of Monterey sardine (Sardinops sagax caerulea), and comparison with bovine chymotrypsin (2009), Food Chem., 112, 634-639.
[Yang 2009] Yang, F.; Su, W.; Lu, B.; Wu, T.; Sun, L.; Hara, K.; Cao, M. Purification and characterization of chymotrypsins from the hepatopancreas of crucian carp (Carassius auratus) (2009), Food Chem., 116, 860-866.
[Abbasi 2009] Abbasi, M.A.; Lodhi, M.A.; Ahmad, V.U.; Choudhary, M.I. Kinetics studies on the lignan class of natural compounds that inhibits alpha-chymotrypsin (2009), J. Asian Nat. Prod. Res., 11, 933-939.
[Pietrusewicz 2009] Pietrusewicz, E.; Sienczyk, M.; Oleksyszyn, J. Novel diphenyl esters of peptidyl alpha-aminoalkylphosphonates as inhibitors of chymotrypsin and subtilisin (2009), J. Enzyme Inhib. Med. Chem., 24, 1229-1236.
[Gesner-Apter 2009] Gesner-Apter, S.; Carmeli, S. Protease inhibitors from a water bloom of the cyanobacterium Microcystis aeruginosa (2009), J. Nat. Prod., 72, 1429-1436.
[Bayindir 2010] Bayindir, Z.S.; Yuksel, N. Characterization of niosomes prepared with various nonionic surfactants for paclitaxel oral delivery (2010), J. Pharm. Sci., 99, 2049-2060.
[Raju 2009] Raju, S.; Jayalakshmi, S.K.; Sreeramulu, K. Differential elicitation of proteases and protease inhibitors in two different genotypes of chickpea (Cicer arietinum) by salicylic acid and spermine (2009), J. Plant Physiol., 166, 1015-1022.
[Lopes 2009b] Lopes, J.L.; Valadares, N.F.; Moraes, D.I.; Rosa, J.C.; Araujo, H.S.; Beltramini, L.M. Physico-chemical and antifungal properties of protease inhibitors from Acacia plumosa (2009), Phytochemistry, 70, 871-879.
[Lam 2010] Lam, S.K.; Ng, T.B. A dimeric high-molecular-weight chymotrypsin inhibitor with antitumor and HIV-1 reverse transcriptase inhibitory activities from seeds of Acacia confusa (2010), Phytomedicine, 17, 621-625.
[Navarrete-del-Toro 2015] Navarrete-del-Toro, M.A.; Garcia-Carreno, F.L.; Hernandez-Cortes, P.; Molnar, T.; Graf, L. Biochemical characterisation of chymotrypsin from the midgut gland of yellowleg shrimp, Penaeus californiensis (2015), Food Chem., 173, 147-155.
[Tamaki 2012] Tamaki, F.K.; Padilha, M.H.; Pimentel, A.C.; Ribeiro, A.F.; Terra, W.R. Properties and secretory mechanism of Musca domestica digestive chymotrypsin and its relation with Drosophila melanogaster homologs (2012), Insect Biochem. Mol. Biol., 42, 482-490.
[Marasini 2017] Marasini, B.P.; Rahim, F.; Perveen, S.; Karim, A.; Mohammed Khan, K.; Atta-Ur-Rahman, K.; Choudhary, M.I. Synthesis, structure-activity relationships studies of benzoxazinone derivatives as alpha-chymotrypsin inhibitors (2017), Bioorg. Chem., 70, 210-221 .
[Schuabb 2016] Schuabb, V.; Winter, R.; Czeslik, C. Improved activity of alpha-chymotrypsin on silica particles - A high-pressure stopped-flow study (2016), Biophys. Chem., 218, 1-6 .
[Yoshimoto 2016] Yoshimoto, M.; Yamada, J.; Baba, M.; Walde, P. Enhanced heat stability of alpha-chymotrypsin through single-enzyme confinement in Attoliter liposomes (2016), ChemBioChem, 17, 1221-1224 .
[Asgharzadeh 2019] Asgharzadeh, S.; Shareghi, B.; Farhadian, S. Experimental and theoretical investigations on the interaction of L-methionine molecules with alpha-chymotrypsin in the aqueous solution using various methods (2019), Int. J. Biol. Macromol., 131, 548-556 .
[Catto 2018] Catto, C.; Secundo, F.; James, G.; Villa, F.; Cappitelli, F. alpha-Chymotrypsin Immobilized on a low-density polyethylene surface successfully weakens Escherichia coli biofilm formation (2018), Int. J. Mol. Sci., 19, 4003 .
[Farhadian 2017] Farhadian, S.; Shareghi, B.; Saboury, A.A. Exploring the thermal stability and activity of alpha-chymotrypsin in the presence of spermine (2017), J. Biomol. Struct. Dyn., 35, 435-448 .
[Patra 2017] Patra, A.; Samanta, N.; Das, D.K.; Mitra, R.K. Enhanced catalytic activity of alpha-chymotrypsin in cationic surfactant solutions the component specificity revisited (2017), J. Phys. Chem. B, 121, 1457-1465 .
[Mazur-Marzec 2018] Mazur-Marzec, H.; Fidor, A.; Ceglowska, M.; Wieczerzak, E.; Kropidlowska, M.; Goua, M.; Macaskill, J.; Edwards, C. Cyanopeptolins with trypsin and chymotrypsin inhibitory activity from the cyanobacterium Nostoc edaphicum CCNP1411 (2018), Mar. Drugs, 16, E220 .